Organism: Yersinia pseudotuberculosis serotype I (strain IP32953)

Sub-pathway: L-seryl-tRNA(Sec) from L-serine and tRNA(Sec)
Step 1 of 1: Serine--tRNA ligase, gene serS (YPTB1404), UniProt Q66CJ9, EC 6.1.1.11
  tRNA(Ser) + L-serine + ATP = L-seryl-tRNA(Ser) + AMP + diphosphate + H(+) [RHEA:12292]
  tRNA(Sec) + L-serine + ATP = L-seryl-tRNA(Sec) + AMP + diphosphate + H(+) [RHEA:42580]
  Location: Cytoplasm
  Evidence for the pathway: by sequence model

Sub-pathway: selenocysteinyl-tRNA(Sec) from L-seryl-tRNA(Sec) (bacterial route)
Step 1 of 1: L-seryl-tRNA(Sec) selenium transferase, gene selA (YPTB3931), UniProt Q663U3, EC 2.9.1.1
  L-seryl-tRNA(Sec) + selenophosphate + H(+) = L-selenocysteinyl-tRNA(Sec) + phosphate [RHEA:22728]
  Cofactors: pyridoxal 5'-phosphate
  Location: Cytoplasm
  Function: Converts seryl-tRNA(Sec) to selenocysteinyl-tRNA(Sec) required for selenoprotein biosynthesis.
  Evidence for the pathway: by sequence model

Pathway: selenocysteinyl-tRNA(Sec) biosynthesis (aminoacyl-trna biosynthesis) in Yersinia pseudotuberculosis serotype I (strain IP32953).
